Regulated entity: GLRA1
Type: protein
Organism: Homo sapiens
Identifier: P23415
Protein name: Glycine receptor subunit alpha-1

Curated causal relations that act on it:
- beta-alanine (small molecule) up-regulates the activity of GLRA1 by chemical activation.
  Evidence (PMID 9009272; Homo sapiens, HEK-293 cell): For each mutant GlyR we examined the agonist efficacies of taurine and β-alanine relative to glycine, the concentration of each agonist required for half-maximal current activation (EC50) and, in mutant GlyRs where β-alanine and taurine exhibited partial or no agonist efficacy, the concentration required for half-maximal inhibition of glycine-gated currents (IC50).experiments described in this report were performed on human α1 homomeric GlyRs recombinantly expressed in mammalian HEK 293 cells. Taurine and β-alanine act as full agonists of human α1 GlyRs when expressed in this system.
- ethanol (chemical) up-regulates the activity of GLRA1 by chemical activation.
  Evidence (PMID 8700149; Xenopus laevis, oocyte): Pharmacologically relevant concentrations of ethanol (10-200 mM) reversibly potentiated the glycine receptor function in all receptors. Ethanol potentiation depended on the glycine concentration used, with decreased potentiation observed at higher glycine concentrations.
- glycine (small molecule) up-regulates the activity of GLRA1 by chemical activation.
  Evidence (PMID 18721822; Homo sapiens, retina, spinal cord, brain stem): The glycine receptor chloride channel (GlyR), a member of the pentameric Cys-loop ion channel receptor family, mediates inhibitory neurotransmission in the spinal cord, brainstem and retina.
  Evidence (PMID 9009272; Homo sapiens, HEK-293 cell): For each mutant GlyR we examined the agonist efficacies of taurine and β-alanine relative to glycine, the concentration of each agonist required for half-maximal current activation (EC50) and, in mutant GlyRs where β-alanine and taurine exhibited partial or no agonist efficacy, the concentration required for half-maximal inhibition of glycine-gated currents (IC50).experiments described in this report were performed on human α1 homomeric GlyRs recombinantly expressed in mammalian HEK 293 cells. Taurine and β-alanine act as full agonists of human α1 GlyRs when expressed in this system.
- taurine (small molecule) up-regulates the activity of GLRA1 by chemical activation.
  Evidence (PMID 9009272; Homo sapiens, HEK-293 cell): For each mutant GlyR we examined the agonist efficacies of taurine and β-alanine relative to glycine, the concentration of each agonist required for half-maximal current activation (EC50) and, in mutant GlyRs where β-alanine and taurine exhibited partial or no agonist efficacy, the concentration required for half-maximal inhibition of glycine-gated currents (IC50).experiments described in this report were performed on human α1 homomeric GlyRs recombinantly expressed in mammalian HEK 293 cells. Taurine and β-alanine act as full agonists of human α1 GlyRs when expressed in this system.